Caption: Salt appetite and regulation of salt homeostasis in the brain. (A) Gut-brain axis for a high salt diet. High dietary salt intake modulates T-helper 17 (Th17) and enhances the expression of the proinflammatory cytokine IL17, which suppresses endothelial NO production by inducing inhibitory phosphorylation of eNOS at Thr495. The NO deficit results in reduced calpain nitrosylation in neurons. This calpain activation cleaves p35 to p25, which activates Cdk5 and then phosphorylates Tau. The hyperphosphorylation of Tau is ultimately responsible for cognitive dysfunction. Rescue of NO deficit with l-arginine prevents the cognitive dysfunction. (B) The salt appetite-related signaling pathway in human and mouse brains. Sodium ingestion is regulated by three regions as indicated by the dotted lines in the human brain. The serotonin receptor in LPBN suppresses salt appetite. The Nax channel is a salt sensor expressed in glial cells surrounding the subfornical organ (SFO). The taste messages in the mouse are processed to the lateral parabrachial (LPBN) via the NST. Aldosterone-sensitive NTS HSD2 neurons projecting to the medial central lateral parabrachial nucleus (PBN), the pre-locus coeruleus (pre-LC) and the ventral bed nucleus of the stria terminalis (vBNST) increase sodium intake. Two populations of neurons in the SFO project to the organum vasculosum of the lamina terminalis (OVLT) and vBNST to increase water and sodium intake, respectively. Angiotensin II (Ang II) and aldosterone (Aldo) influence the SFO and the OVLT.
Paper: Salt Sensation and Regulation. Sonali Puri, et al. Metabolites. 2021 Mar;11(3):175. PMC8002656, Figure 3
Pathway figure: Salt appetite and regulation of salt homeostasis in the brain
